EC 2.7.1.20: adenosine kinase (BRENDA) (part 3 of 7)
Reaction: ATP + adenosine = ADP + AMP

Long, M.C.; Escuyer, V.; Parker, W.B. Identification and characterization of a unique adenosine kinase from Mycobacterium tuberculosis (2003), J. Bacteriol., 185, 6548-6555.
Organisms: Mycobacterium tuberculosis, Mycobacterium tuberculosis H37Ra / ATCC 25177
Protein: adoK (A5U4N0) (gene Rv2202c or adoK; gene Rv2202c or adoK) [Mycobacterium tuberculosis, Mycobacterium tuberculosis H37Ra / ATCC 25177]
Natural substrates and products: ATP + 2-methyladenosine -> ADP + 2-methyl-AMP (activation of 2-mehyladenosine) [Mycobacterium tuberculosis, Mycobacterium tuberculosis H37Ra / ATCC 25177]; ATP + adenosine -> ADP + AMP (purine salvage enzyme) [Mycobacterium tuberculosis, Mycobacterium tuberculosis H37Ra / ATCC 25177]
Substrates and products: ATP + 2-methyladenosine -> ADP + 2-methyl-AMP (30fold lower activity compared to adenosine) [Mycobacterium tuberculosis]; ATP + adenosine -> ADP + AMP [Mycobacterium tuberculosis, Mycobacterium tuberculosis H37Ra / ATCC 25177]; dGTP + adenosine -> dGDP + AMP (4.7fold higher activity compared to ATP) [Mycobacterium tuberculosis]; GTP + adenosine -> GDP + AMP (2.5fold higher activity compared to ATP) [Mycobacterium tuberculosis, Mycobacterium tuberculosis H37Ra / ATCC 25177]; dATP, UTP, dTTP, CTP, and dCTP are poor phosphate donors [Mycobacterium tuberculosis, Mycobacterium tuberculosis H37Ra / ATCC 25177]
Metals and ions: K+ (stimulates) [Mycobacterium tuberculosis]; Mg2+ (dependent on, optimal at 10-50 mM MgCl2, inhibitory above 50 mM) [Mycobacterium tuberculosis]; no stimulation by Na+ or Li+, or by phosphate [Mycobacterium tuberculosis]
Inhibitors (-): adenosine (substrate inhibition above 0.005 mM, 25% inhibition at 0.025 mM) [Mycobacterium tuberculosis]; iodotubercidin (competitive) [Mycobacterium tuberculosis]; Mg2+ (dependent on, optimal at 10-50 mM MgCl2, inhibitory above 50 mM) [Mycobacterium tuberculosis]
Ki: 0.00021 mM for iodotubercidin (pH 8.0, 37°C) [Mycobacterium tuberculosis]
KM: 0.0008 mM for adenosine (native enzyme, pH 8.0, 37°C, in presence of 10 mM KCl) [Mycobacterium tuberculosis]; 0.0034 mM for adenosine (native enzyme, pH 8.0, 37°C, in absence of KCl) [Mycobacterium tuberculosis]; 0.079 mM for 2-methyladenosine (native enzyme, pH 8.0, 37°C, in presence of 10 mM KCl) [Mycobacterium tuberculosis]; 0.709 mM for 2-methyladenosine (native enzyme, pH 8.0, 37°C, in absence of KCl) [Mycobacterium tuberculosis]; 1.1 mM for ATP (native enzyme, pH 8.0, 37°C) [Mycobacterium tuberculosis]
Specific activity: 0.005 µmol/min/mg (wild-type strain H37Ra) [Mycobacterium tuberculosis]; 0.1 µmol/min/mg (enzyme in recombinant strain SRICKI) [Mycobacterium tuberculosis]; 0.36 µmol/min/mg (enzyme in recombinant Mycobacterium smegmatis strain SRI101) [Mycobacterium tuberculosis]; 0.39 µmol/min/mg (purified native enzyme) [Mycobacterium tuberculosis]
Subunits: dimer (2 * 35000, native enzyme, SDS-PAGE, 2 * 34337, native enzyme, mass spectrometry) [Mycobacterium tuberculosis]
Molecular weight: 34337 Da (2 * 35000, native enzyme, SDS-PAGE, 2 * 34337, native enzyme, mass spectrometry) [Mycobacterium tuberculosis]; 35000 Da (2 * 35000, native enzyme, SDS-PAGE, 2 * 34337, native enzyme, mass spectrometry) [Mycobacterium tuberculosis]; 70000 Da (about, native enzyme, sedimentation equilibrium analysis) [Mycobacterium tuberculosis]; 74840 Da (native enzyme, light scattering analysis) [Mycobacterium tuberculosis]; 136000 Da (native enzyme, gel filtration) [Mycobacterium tuberculosis]
pH optimum: 9 (about) [Mycobacterium tuberculosis]
pH range: 8-11 (rapid decrease in activity below pH 8.0 and above pH 11.0) [Mycobacterium tuberculosis]
Temperature optimum: 37 °C (assay at) [Mycobacterium tuberculosis]
pI: 4.3 (calculation) [Mycobacterium tuberculosis]
Storage: -20°C, purified native enzyme, 20% glycerol, stable up to 6 months [Mycobacterium tuberculosis]
Cloning: gene Rv2202c or adoK, phylogenetic analysis, subcloning in Escherichia coli strain DH5alpha, overexpression in enzyme-deficient Mycobacterium smegmatis strain SRI101 and in enzyme-deficient Mycobacterium tuberculosis strain SRICKI [Mycobacterium tuberculosis]
Purification: native enzyme 100fold to homogeneity from strain H37Ra [Mycobacterium tuberculosis]
Application: pharmacology (enzyme is a target for drug development in tuberculosis treatment of humans due to the structural and substrate specificity differences of human and mycobacterial enzymes, overview) [Mycobacterium tuberculosis]
Names used: AK [Mycobacterium tuberculosis]; Rv2202c [Mycobacterium tuberculosis]

Kwade, Z.; Swiatek, A.; Azmi, A.; Goossens, A.; Inze, D.; Van Onckelen, H.; Roef, L. Identification of four adenosine kinase isoforms in tobacco By-2 cells and their putative role in the cell cycle-regulated cytokinin metabolism (2005), J. Biol. Chem., 280, 17512-17519.
Organisms: Nicotiana tabacum
Protein: Q5DKU6, Q5DKU8, Q5DKU9, Q5DKV0 (Q5DKU6: isozyme 2T; 4 isozymes 1S, 2S, 1T, and 2T; Q5DKU8: isozyme 2S; 4 isozymes 1S, 2S, 1T, and 2T; Q5DKU9: isozyme 1S; 4 isozymes 1S, 2S, 1T, and 2T; Q5DKV0: isozyme 1T; 4 isozymes 1S, 2S, 1T, and 2T)
Natural substrates and products: ATP + adenosine -> ADP + AMP (key enzyme in regulation of intracellular adenosine level, responsible, especially isozyme ADK2S, for the conversion of cytokinin ribosides into their respective nucleotides, accumulation of enzyme and increased activity just prior to mitosis is associated with a very active cytokinin metabolism at that phase of the cell cycle in cell culture, overview)
Substrates and products: ATP + adenosine -> ADP + AMP; ATP + adenosine -> ADP + AMP (ATP:Mg2+ ratio of 4:1)
Cofactors: ATP (ATP:Mg2+ ratio of 4:1)
Metals and ions: Mg2+ (at 1 mM MgCl2, ATP:Mg2+ ratio of 4:1); NaF (at 30 mM)
Source tissue: cell culture; analysis of modulation of the expression patterns of isozymes ADK1S, ADK1T, ADK2S, and ADK2T during the cell cycle, overview; TBY-2 cell
Subunits: x * 40000, about, recombinant enzyme, SDS-PAGE
Molecular weight: 40000 Da (x * 40000, about, recombinant enzyme, SDS-PAGE)
pH optimum: 7.2 (assay at)
Temperature optimum: 30 °C (assay at)
Cloning: phylogenetic analysis of the ADK protein family, DNA and amino acid sequence determination and analysis, expression of His-tagged protein in Escherichia coli strain BL21(DE3)
Purification: recombinant His-tagged protein from Escherichia coli strain BL21(DE3) by nickel affinity chromatography
Names used: ADK

Wang, H.; Hao, L.; Shung, C.Y.; Sunter, G.; Bisaro, D.M. Adenosine kinase is inactivated by geminivirus AL2 and L2 proteins (2003), Plant Cell, 15, 3020-3032.
Organisms: Arabidopsis thaliana, Nicotiana benthamiana
Protein: ADK2 (Q9LZG0) (2 isozymes ADK1 and ADK2) [Arabidopsis thaliana]
Natural substrates and products: ATP + adenosine -> ADP + AMP (the enzyme catalyzes the salvage synthesis of 5'-AMP from ADP and ATP) [Nicotiana benthamiana, Arabidopsis thaliana]
Substrates and products: ATP + adenosine -> ADP + AMP [Nicotiana benthamiana, Arabidopsis thaliana]
Metals and ions: Mg2+ [Nicotiana benthamiana, Arabidopsis thaliana]
Activators (+): the enzyme activity is increased in plants after inoculation with diverse RNA viruses or a germinivirus lacking an intact L2 protein [Nicotiana benthamiana]
Inhibitors (-): EDTA [Arabidopsis thaliana]; geminivirus AL2 (inactivation of the enzyme in vitro and in vivo via direct interaction, AL2 is a RNA geminivirus of the Begomovirus genera encoded protein serving as pathogenicity determinant causing enhanced susceptibility of target organisms, overview) [Arabidopsis thaliana, Nicotiana benthamiana]; geminivirus L2 (inactivation of the enzyme in vitro and in vivo via direct interaction, L2 is a RNA geminivirus of the Curtovirus genera encoded protein serving as pathogenicity determinant causing enhanced susceptibility of target organisms, overview) [Arabidopsis thaliana, Nicotiana benthamiana]
pH optimum: 7.6 (assay at) [Nicotiana benthamiana, Arabidopsis thaliana]
Temperature optimum: 37 °C (assay at) [Nicotiana benthamiana, Arabidopsis thaliana]
Cloning: DNA sequence determination and analysis, the His-tagged enzyme is expressed with or without coexpression of viral AL2 and L2 proteins in an enzyme-deficient Escherichia coli strain, enzyme expression leads to complementation of the mutant, coexpression leads to inactivation of the enzyme and no complementation, expression in yeast cells utilizing the two-hybrid system coexpressing the L2 protein of geminivirus, coexpression leads to inactivation of the enzyme [Arabidopsis thaliana]; expression of viral proteins L2 and AL2 in nucelus and cytosol of transgenic plants via the Agrobacterium infection system highly reduces enzyme activity [Nicotiana benthamiana]
Purification: partially, recombinant His-tagged enzyme from Escherichia coli by nickel affinity chromatography [Arabidopsis thaliana]
Names used: ADK [Nicotiana benthamiana, Arabidopsis thaliana]

Park, J.; Singh, B.; Maj, M.C.; Gupta, R.S. Phosphorylated derivatives that activate or inhibit mammalian adenosine kinase provide insights into the role of pentavalent ions in AK catalysis (2004), Protein J., 23, 167-177.
Organisms: Cricetulus griseus
Reaction and mechanism: ATP + adenosine = ADP + AMP (catalytic mechanism, substrate and product binding involving Asp239, Glu242, Asp316, and Arg148)
Natural substrates and products: ATP + adenosine -> ADP + AMP (purine salvage enzyme)
Substrates and products: ATP + adenosine -> ADP + AMP
Metals and ions: Mg2+
Activators (+): creatine phosphate (8fold increase in Vmax at 20 mM); no significant stimulation by O-phosphorylethanolamine, glucose 6-phosphate, D-3-phosphoglyceric acid, phospho-L-serine; phosphate (antagonized by phosphonoacetic acid); phosphoenolpyruvate (5fold increase in Vmax at 20 mM); Phosphonoformic acid; phosphoribosyl diphosphate (5fold increase in Vmax at 20 mM); Sodium diphosphate
Inhibitors (-): 2-carboxyethyl phosphonic acid; N-phosphomethyl glycine; N-phosphomethyl iminodiacetic acid; Phosphonoacetic acid (64% inhibition at 8 mM, antagonized by phosphate)
Ki: 1.95 mM for Phosphonoacetic acid (recombinant enzyme, pH 7.2, 37°C)
KM: 0.0014 mM for adenosine (recombinant enzyme, pH 7.2, 37°C, in presence of 1-10 mM phosphate); 0.0017 mM for adenosine (recombinant enzyme, pH 7.2, 37°C, in presence of 10-20 mM creatine phosphate); 0.0022 mM for adenosine (recombinant enzyme, pH 7.2, 37°C, in presence of 20 mM phosphoribosyl diphosphate); 0.0023 mM for adenosine (recombinant enzyme, pH 7.2, 37°C, in presence of 20 mM phosphoenolpyruvate); 0.0075 mM for adenosine (recombinant enzyme, pH 7.2, 37°C)
kcat: 0.07 s-1 for adenosine (recombinant enzyme, pH 7.2, 37°C); 0.33 s-1 for adenosine (recombinant enzyme, pH 7.2, 37°C, in presence of 20 mM phosphoribosyl diphosphate); 0.4 s-1 for adenosine (recombinant enzyme, pH 7.2, 37°C, in presence of 20 mM phosphoenolpyruvate); 0.59 s-1 for adenosine (recombinant enzyme, pH 7.2, 37°C, in presence of 20 mM creatine phosphate); 0.97 s-1 for adenosine (recombinant enzyme, pH 7.2, 37°C, in presence of 10 mM phosphate)
Specific activity: 0.000066 µmol/min/mg (purifed recombinant enzyme); 0.000305 µmol/min/mg (purifed recombinant enzyme, in presence of 10 mM phosphoribosyl diphosphate); 0.000365 µmol/min/mg (purifed recombinant enzyme, in presence of 10 mM phosphoenolpyruvate); 0.000544 µmol/min/mg (purifed recombinant enzyme, in presence of 10 mM creatine phosphate); 0.000888 µmol/min/mg (purifed recombinant enzyme, in presence of 10 mM phosphate)
Source tissue: CHO cell
pH optimum: 7.2 (assay at)
Temperature optimum: 37 °C (assay at)
Cloning: expression in Escherichia coli
Purification: recombinant enzyme from Escherichia coli
Names used: AK

Zhang, Y.; El Kouni, M.H.; Ealick, S.E. Structure of Toxoplasma gondii adenosine kinase in complex with an ATP analog at 1.1 A resolution (2006), Acta Crystallogr. Sect. D, 62, 140-145.
Organisms: Toxoplasma gondii
Protein: AK (Q9TVW2)
Natural substrates and products: ATP + adenosine -> ? (the obligate intracellular parasite Toxoplasma gondii is incapable of synthesizing purine nucleotides de novo and relies completely on purines salvaged from the host cells. Adenosine is the preferred precursor and is phosphorylated by adenosine kinase (AK), the most active enzyme in adenosine metabolism in Toxoplasma gondii)
Crystal structure: hanging-drop vapor-diffusion method, structure of a binary complex of adenosine kinase and the nonhydrolysable ATP analog AMP-PCP is determined to 1.1 A resolution
Application: medicine (adenosine kinase represents a potential chemotherapeutic target for the treatment of Toxoplasma gondii infections)

Zhang, Y.; El Kouni, M.H.; Ealick, S.E. Substrate analogs induce an intermediate conformational change in Toxoplasma gondii adenosine kinase (2007), Acta Crystallogr. Sect. D, 63, 126-134.
Organisms: Toxoplasma gondii
Protein: AK (Q9TVW2)
Crystal structure: hanging-drop vapor-diffusion method, structures of the Toxoplasma gondii adenosine kinase-N6,N6-dimethyladenosine complex, the adenosine kinase/N6,N6-dimethyladenosine/beta,gamma-methyleneadenosine 5'-triphosphate complex, the adenosine kinase–6-methyl mercaptopurine riboside complex and the adenosine kinase/6-methyl mercaptopurine riboside/beta,gamma-methyleneadenosine 5'-triphosphate complex are determined to 1.35, 1.35, 1.75 and 1.75 A resolution, respectively Toxoplasma gondii; hanging-drop vapor-diffusion method, the structures of the Toxoplasma gondii adenosine kinase–N6,N6-dimethyladenosine complex, the adenosine kinase-N6,N6-dimethyladenosine-AMP-PCP complex, the adenosine kinase-6-methyl mercaptopurine riboside complex and the adenosine kinase-6-methyl mercaptopurine riboside-AMP-PCP complex are determined to 1.35, 1.35, 1.75 and 1.75 A resolution, respectively Toxoplasma gondii
Cloning: expression in Escherichia coli
Purification: recombinant

Wang, Y.; Long, M.C.; Ranganathan, S.; Escuyer, V.; Parker, W.B.; Li, R. Overexpression, purification and crystallographic analysis of a unique adenosine kinase from Mycobacterium tuberculosis (2005), Acta Crystallogr. Sect. F, F61, 553-557.
Organisms: Mycobacterium tuberculosis
Crystal structure: crystallized in the presence of adenosine using the vapour-diffusion method. The crystal belongs to space group P3(1)2(1), with unit-cell parameters a = 70.2, c = 111.6 A, and contains a single protein molecule in the asymmetric unit
Cloning: overexpressed in Escherichia coli
Purification: recombinant

Luescher, A.; Onal, P.; Schweingruber, A.M.; Maeser, P. Adenosine kinase of Trypanosoma brucei and its role in susceptibility to adenosine antimetabolites (2007), Antimicrob. Agents Chemother., 51, 3895-3901.
Organisms: Trypanosoma brucei
Natural substrates and products: the enzyme plays a role in susceptibility to adenosine antimetabolites
Localisation: cytosol
Source tissue: bloodstream form; procyclic form
Cloning: expresion in Saccharomyces cerevisiae; expression of TbAK in Saccharomyces cerevisiae complements a null mutation in the adenosine kinase gene ado1. The concomitant expression of TbAK with the Trypanosoma brucei adenosine transporter gene TbAT1 allows Saccharomyces cerevisiae ado1 ade2 double mutants to grow on adenosine as the sole purine source and, at the same time, sensitizes them to adenosine antimetabolites
Application: analysis (the coexpression of adenosine kinase TbAK and adenosine transporter gene TbAT1 in Saccharomyces cerevisiae ado1 ade2 double mutants proves to be a convenient tool for testing nucleoside analogues for uptake and activation by Trypanosoma brucei adenosine salvage enzymes)
Names used: TbAK

Datta, R.; Das, I.; Sen, B.; Chakraborty, A.; Adak, S.; Mandal, C.; Datta, A.K. Homology-model-guided site-specific mutagenesis reveals the mechanisms of substrate binding and product-regulation of adenosine kinase from Leishmania donovani (2006), Biochem. J., 394, 35-42.
Organisms: Leishmania donovani
Substrates and products: ATP + 2'-deoxy-adenosine -> ADP + 2'-deoxy-AMP; ATP + adenosine -> ADP + AMP; ATP + cordycepin -> ADP + cordycepin 5'-phosphate
Inhibitors (-): 2'-deoxyadenosine; 3'-deoxyadenosine; AMP (inhibits both D16V and D16N mutant enzymes to similar extents to that observed with the wild-type enzyme, displays a much reduced ability in inhibiting R131A mutant enzyme)
Ki: 0.0033 mM for 3'-deoxyadenosine (wild-type enzyme); 0.01575 mM for 2'-deoxyadenosine (wild-type enzyme)
KM: 0.005 mM for adenosine (wild-type enzyme); 0.0059 mM for adenosine (mutant enzyme R131A); 0.017 mM for ATP (mutant enzyme D16N); 0.02 mM for ATP (mutant enzyme D16V); 0.036 mM for ATP (wild-type enzyme); 0.036 mM for 3'-deoxyadenosine (wild-type enzyme); 0.05 mM for ATP (mutant enzyme R131A); 0.077 mM for 2'-deoxyadenosine (wild-type enzyme); 1.293 mM for adenosine (mutant enzyme D16V); 1.575 mM for adenosine (mutant enzyme D16N)
kcat: 0.733 s-1 for ATP (mutant enzyme R131A); 0.733 s-1 for adenosine (mutant enzyme R131A); 5.1 s-1 for ATP (mutant enzyme D16V); 5.1 s-1 for adenosine (mutant enzyme D16V); 5.2 s-1 for ATP (mutant enzyme D16N); 5.2 s-1 for adenosine (mutant enzyme D16N); 5.25 s-1 for 2'-deoxyadenosine (wild-type enzyme); 6.7 s-1 for 3'-deoxyadenosine (wild-type enzyme); 18 s-1 for ATP (wild-type enzyme); 18 s-1 for adenosine (wild-type enzyme); 24.15 s-1 for ATP (wild-type enzyme); 24.15 s-1 for adenosine (wild-type enzyme)
Variants: D16E (specific activity at the highest attainable adenosine concentration is approximately 2.5-fold lower than that of the wild-type enzyme. Non-saturation kinetics of the D16E mutant are indicative of weaker binding); D16N (kcat/Km value for adenosine is lowered more than 1000fold. Mutation does not significantly affected the apparent Km for ATP); D16V (kcat/Km value for adenosine is lowered more than 1000fold. Mutation does not significantly affected the apparent Km for ATP); R131A (mutant shows abrogated AMP-binding, insensitivity towards AMP inhibition, unaltered Km-value for adenosine)
Cloning: overexpression in Escherichia coli
Names used: LdAdK

Long, M.C.; Parker, W.B. Structure-activity relationship for nucleoside analogs as inhibitors or substrates of adenosine kinase from Mycobacterium tuberculosis. I. Modifications to the adenine moiety (2006), Biochem. Pharmacol., 71, 1671-1682.
Organisms: Homo sapiens, Mycobacterium tuberculosis
Substrates and products: ATP + 2-azaadenosine -> ADP + 2-azaadenosine 5'-phosphate [Homo sapiens, Mycobacterium tuberculosis]; ATP + 2-chloroadenosine -> ADP + 2-chloroadenosine 5'-phosphate [Homo sapiens, Mycobacterium tuberculosis]; ATP + 2-fluoroadenosine -> ADP + 2-fluoroadenosine 5'-phosphate [Homo sapiens, Mycobacterium tuberculosis]; ATP + 6-bromopurine riboside -> ADP + 6-bromopurine riboside 5'-phosphate [Homo sapiens]; ATP + 6-chloropurine riboside -> ADP + 6-chloropurine riboside 5'-phosphate [Homo sapiens]; ATP + 6-fluoromethylpurine riboside -> ADP + 6-fluoromethylpurine riboside 5'-phosphate [Homo sapiens]; ATP + 8-aza-9-deazaadenosine -> ADP + 8-aza-9-deazaadenosine 5'-phosphate [Homo sapiens, Mycobacterium tuberculosis]; ATP + 8-azaadenosine -> ADP + 8-azaadenosine 5'-phosphate [Homo sapiens]; ATP + 9-[beta-D-ribofuranosyl]-purine -> ADP + 9-[beta-D-ribofuranosyl]-purine 5'-phosphate [Homo sapiens]; ATP + adenosine -> ADP + AMP [Homo sapiens, Mycobacterium tuberculosis]; ATP + adenosine-N1-oxide -> ADP + adenosine-N1-oxide 5'-phosphate [Homo sapiens]; ATP + N1-oxy-N6-methyladenosine -> ADP + N1-oxy-N6-methyladenosine 5'-phosphate [Homo sapiens]
Inhibitors (-): 1-(4-fluorobenzyloxy)-adenosine (0.1 mM, 10-90% inhibition) [Mycobacterium tuberculosis]; 1-deaza-2-amino-6-chloropurine riboside (0.1 mM, 10-90% inhibition) [Mycobacterium tuberculosis]; 2'-deoxycoformycin (0.1 mM, 10-90% inhibition) [Mycobacterium tuberculosis]; 2,N6-dimethyladenosine (0.1 mM, 10-90% inhibition) [Mycobacterium tuberculosis]; 2,O6-dimethylinosine (0.01 mM, 10-90% inhibition) [Mycobacterium tuberculosis]; 2-(1-ethyn-1-yl)-adenosine (0.1 mM, 10-90% inhibition) [Mycobacterium tuberculosis]; 2-amino-6-oxypurine riboside (0.1 mM, 10-90% inhibition) [Mycobacterium tuberculosis]; 2-Aminoadenosine (0.1 mM, 10-90% inhibition) [Mycobacterium tuberculosis]; 2-azaadenosine (0.01 mM, 10-90% inhibition) [Mycobacterium tuberculosis]; 2-azido-O6-methylinosine (0.1 mM, 10-90% inhibition) [Homo sapiens]; 2-azido-O6-methylinosine (0.001 mM, 10-90% inhibition) [Mycobacterium tuberculosis]; 2-azidoadenosine (0.01 mM, 10-90% inhibition) [Mycobacterium tuberculosis]; 2-bromoadenosine (0.01 mM, 10-90% inhibition) [Mycobacterium tuberculosis]; 2-chloro-6-methoxypurine riboside (0.01 mM, 10-90% inhibition) [Mycobacterium tuberculosis]; 2-chloroadenosine (0.01 mM, 10-90% inhibition) [Mycobacterium tuberculosis]; 2-chloropurine riboside (0.1 mM, 10-90% inhibition) [Mycobacterium tuberculosis]; 2-ethyladenosine (0.1 mM, 10-90% inhibition) [Mycobacterium tuberculosis]; 2-fluoro-3-deazaadenosine (0.1 mM, 10-90% inhibition) [Mycobacterium tuberculosis]; 2-fluoro-8-azaadenosine (0.01 mM, 10-90% inhibition) [Mycobacterium tuberculosis]; 2-fluoroadenosine (0.1 mM, 10-90% inhibition) [Homo sapiens]; 2-fluoroadenosine (0.001 mM, 10-90% inhibition) [Mycobacterium tuberculosis]; 2-hydroxyadenosine (0.1 mM, 10-90% inhibition) [Mycobacterium tuberculosis]; 2-methyl-6-oxypurine riboside (0.001 mM, 10-90% inhibition) [Mycobacterium tuberculosis]; 2-methyl-N6-benzoyladenosine (0.1 mM, 10-90% inhibition) [Mycobacterium tuberculosis]; 2-methyl-N6-octyladenosine (0.01 mM, 10-90% inhibition) [Mycobacterium tuberculosis]; 2-methyl-S6-phenyl-6-mercaptopurine riboside (0.1 mM, 10-90% inhibition) [Mycobacterium tuberculosis]; 2-methyladenosine (0.1 mM, 10-90% inhibition) [Mycobacterium tuberculosis]; 3-deazaadenosine (0.1 mM, 10-90% inhibition) [Mycobacterium tuberculosis]; 6-benzylmercaptopurine riboside (0.1 mM, 10-90% inhibition) [Homo sapiens]; 6-benzylmercaptopurine riboside (0.001 mM, 10-90% inhibition) [Mycobacterium tuberculosis]; 6-bromopurine riboside (0.01 mM, 10-90% inhibition) [Mycobacterium tuberculosis]; 6-Chloropurine riboside (0.01 mM, 10-90% inhibition) [Mycobacterium tuberculosis]; 6-cyclopentyloxypurine riboside (0.1 mM, 10-90% inhibition) [Homo sapiens]; 6-cyclopentyloxypurine riboside (0.001 mM, 10-90% inhibition) [Mycobacterium tuberculosis]; 6-fluoro-8-aminopurine riboside (0.1 mM, 10-90% inhibition) [Mycobacterium tuberculosis]; 6-fluoromethylpurine riboside (0.01 mM, 10-90% inhibition) [Mycobacterium tuberculosis]; 6-iodopurine riboside (0.1 mM, 10-90% inhibition) [Mycobacterium tuberculosis]; 6-mercaptopurine riboside (0.1 mM, 10-90% inhibition) [Mycobacterium tuberculosis]; 6-methoxypurine riboside (0.1 mM, 10-90% inhibition) [Homo sapiens]; 6-methoxypurine riboside (0.001 mM, 10-90% inhibition) [Mycobacterium tuberculosis]; 6-Methylmercaptopurine riboside (0.1 mM, 10-90% inhibition) [Homo sapiens]; 6-Methylmercaptopurine riboside (0.001 mM, 10-90% inhibition) [Mycobacterium tuberculosis]; 6-methylpurine riboside (0.01 mM, 10-90% inhibition) [Mycobacterium tuberculosis]; 6-nitrobenzylmercaptopurine riboside (0.1 mM, 10-90% inhibition) [Homo sapiens]; 6-nitrobenzylmercaptopurine riboside (0.001 mM, 10-90% inhibition) [Mycobacterium tuberculosis]; 7-cyano-7-deazaadenosine (0.001 mM, 10-90% inhibition) [Homo sapiens, Mycobacterium tuberculosis]; 7-deaza-7-carboxamidoadenosine (0.01 mM, 10-90% inhibition) [Mycobacterium tuberculosis]; 7-deazaadenosine (0.01 mM, 10-90% inhibition) [Mycobacterium tuberculosis]; 7-iodo-7-deazaadenosine (0.0001 mM, 10-90% inhibition) [Homo sapiens]
Inhibitors (-): 7-iodo-7-deazaadenosine (0.001 mM, 10-90% inhibition) [Mycobacterium tuberculosis]; 8-aminopurine riboside (0.1 mM, 10-90% inhibition) [Mycobacterium tuberculosis]; 8-aza-9-deazaadenosine (0.1 mM, 10-90% inhibition) [Homo sapiens]; 8-aza-9-deazaadenosine (0.01 mM, 10-90% inhibition) [Mycobacterium tuberculosis]; 8-azaadenosine (0.01 mM, 10-90% inhibition) [Mycobacterium tuberculosis]; 8-azidoadenosine (0.1 mM, 10-90% inhibition) [Mycobacterium tuberculosis]; 8-azidopurine riboside (0.1 mM, 10-90% inhibition) [Mycobacterium tuberculosis]; 8-Bromoadenosine (0.1 mM, 10-90% inhibition) [Mycobacterium tuberculosis]; 8-bromopurine riboside (0.1 mM, 10-90% inhibition) [Mycobacterium tuberculosis]; 8-chloroadenosine (0.1 mM, 10-90% inhibition) [Mycobacterium tuberculosis]; 8-chloropurine riboside (0.1 mM, 10-90% inhibition) [Mycobacterium tuberculosis]; 8-dimethylaminopurine riboside (0.1 mM, 10-90% inhibition) [Mycobacterium tuberculosis]; 8-hydroxypurine riboside (0.1 mM, 10-90% inhibition) [Mycobacterium tuberculosis]; 8-mercaptopurine riboside (0.1 mM, 10-90% inhibition) [Mycobacterium tuberculosis]; 8-methoxypurine riboside (0.1 mM, 10-90% inhibition) [Mycobacterium tuberculosis]; 9-deazaadenosine (0.01 mM, 10-90% inhibition) [Mycobacterium tuberculosis]; 9-[beta-D-ribofuranosyl]purine (0.1 mM, 10-90% inhibition) [Mycobacterium tuberculosis]; adenosine-N1-oxide (0.1 mM, 10-90% inhibition) [Mycobacterium tuberculosis]; cytidine (0.1 mM, 10-90% inhibition) [Mycobacterium tuberculosis]; N1-benzyladenosine (0.1 mM, 10-90% inhibition) [Homo sapiens]; N1-benzyladenosine (0.001 mM, 10-90% inhibition) [Mycobacterium tuberculosis]; N1-ethyladenosine (0.1 mM, 10-90% inhibition) [Homo sapiens, Mycobacterium tuberculosis]; N1-methyladenosine (0.1 mM, 10-90% inhibition) [Homo sapiens]; N1-methyladenosine (0.001 mM, 10-90% inhibition) [Mycobacterium tuberculosis]; N1-oxy-N6-methyladenosine (0.1 mM, 10-90% inhibition) [Mycobacterium tuberculosis]; N6-aminoadenosine (0.1 mM, 10-90% inhibition) [Mycobacterium tuberculosis]; uridine (0.1 mM, 10-90% inhibition) [Mycobacterium tuberculosis]
Ki: 0.00015 mM for 6-cyclopentyloxypurine riboside [Homo sapiens, Mycobacterium tuberculosis]; 0.00019 mM for N1-benzyladenosine [Homo sapiens, Mycobacterium tuberculosis]; 0.00021 mM for 7-iodo-7-deazaadenosine [Homo sapiens, Mycobacterium tuberculosis]; 0.0005 mM for 2-fluoroadenosine [Homo sapiens, Mycobacterium tuberculosis]; 0.0058 mM for 8-aza-9-deazaadenosine [Homo sapiens, Mycobacterium tuberculosis]

Sen, B.; Chakraborty, A.; Datta, R.; Bhattacharyya, D.; Datta, A.K. Reversal of ADP-mediated aggregation of adenosine kinase by cyclophilin leads to its reactivation (2006), Biochemistry, 45, 263-271.
Organisms: Leishmania donovani
Activators (+): cyclophilin (reversal of ADP-mediated aggregation of adenosine kinase by cyclophilin leads to its reactivation)

Sen, B.; Venugopal, V.; Chakraborty, A.; Datta, R.; Dolai, S.; Banerjee, R.; Datta, A.K. Amino acid residues of Leishmania donovani cyclophilin key to interaction with its adenosine kinase: biological implications (2007), Biochemistry, 46, 7832-7843.
Organisms: Leishmania donovani
Natural substrates and products: cyclophilin (LdCyP) dislocated into the cytoplasm of the stressed cells most likely is responsible for reactivation of the AdK activity. R147 of cyclophilin is the most crucial residue in the LdCyP-AdK interaction; under the condition of cellular stress, the ER-located cyclophilins LdCyP is released into the cytoplasm with concomitant increase both in the specific activity of the cytosol-resident AdK and the uptake of radiolabeled Ado into the cells
Names used: ADK

Matulenko, M.A.; Paight, E.S.; Frey, R.R.; Gomtsyan, A.; DiDomenico, S.; Jiang, M.; Lee, C.H.; Stewart, A.O.; Yu, H.; Kohlhaas, K.L.; Alexander, K.M.; McGaraughty, S.; Mikusa, J.; Marsh, K.C.; Muchmore, S.W.; Jakob, C.L.; Kowaluk, E.A.; Jarvis, M.F.; Bhagwat, S.S. 4-amino-5-aryl-6-arylethynylpyrimidines: structure-activity relationships of non-nucleoside adenosine kinase inhibitors (2007), Bioorg. Med. Chem., 15, 1586-1605.
Organisms: Mus musculus
Inhibitors (-): 5'-amino-5'-deoxy-adenosine (following systemic administration, adenosine kinase inhibitors can alleviate acute thermal nociception as measured by the hot-plate test in mice); 5'-deoxy-5-iodotubercidin (following systemic administration, adenosine kinase inhibitors can alleviate acute thermal nociception as measured by the hot-plate test in mice); 5-iodotubercidin (following systemic administration, adenosine kinase inhibitors can alleviate acute thermal nociception as measured by the hot-plate test in mice)
Localisation: cytosol

Kumarapperuma, S.C.; Sun, Y.; Jeselnik, M.; Chung, K.; Parker, W.B.; Jonsson, C.B.; Arterburn, J.B. Structural effects on the phosphorylation of 3-substituted 1-beta-D-ribofuranosyl-1,2,4-triazoles by human adenosine kinase (2007), Bioorg. Med. Chem. Lett., 17, 3203-3207.
Organisms: Homo sapiens
Substrates and products: ATP + ribavirin -> ADP + ribavirin 5'-phosphate
Specific activity: 0.0034 µmol/min/mg (substrate: ribavirin)
Names used: hADK

Iqbal, J.; Burbiel, J.C.; Mueller, C.E. Development of off-line and on-line capillary electrophoresis methods for the screening and characterization of adenosine kinase inhibitors and substrates (2006), Electrophoresis, 27, 2505-2517.
Organisms: Bos taurus
Substrates and products: ATP + 2-(4-benzylpiperazin-1-yl)adenosine -> ADP + 2-(4-benzylpiperazin-1-yl)adenosine 5'-phosphate (3% of the activity with adenosine); ATP + 2-(pyrrolidin-1-yl)adenosine -> ADP + 2-(pyrrolidin-1-yl)adenosine 5'-phosphate (53% of the activity with adenosine); ATP + 2-benzylaminoadenosine -> ADP + 2-benzylaminoadenosine 5'-phosphate (4% of the activity with adenosine); ATP + 2-cyclohexylaminoadenosine -> ADP + 2-cyclohexylaminoadenosine 5'-phosphate (3% of the activity with adenosine); ATP + 2-ethylaminoadenosine -> ADP + 2-ethylaminoadenosine 5'-phosphate (3% of the activity with adenosine); ATP + 2-isopropylamino-N6-isopropyladenosine -> ADP + 2-isopropylamino-N6-isopropyladenosine 5'-phosphate (81% of the activity with adenosine); ATP + 2-isopropylaminoadenosine -> ADP + 2-isopropylaminoadenosine 5'-phosphate (4% of the activity with adenosine); ATP + adenosine -> ADP + AMP; development of methods for analyzing the enzymatic reaction of adenosine kinase. These methods allow to measure substrates and potential inhibitors for adenosine kinase within a few min with high accuracy and reproducibility by means of capillary electrophoresis
Inhibitors (-): (2S,3S,4R,5R)-2-amino-5-(4-amino-5-iodo-7H-pyrrolo[2,3-d]pyrimidin-7-yl)tetrahydrofuran-3,4-diol; 4-amino-5-(3-bromophenyl)-7-(6-morpholino-pyridin-3-yl)pyrido[2,3-d]pyrimidine; 5-iodotubercidin; development of methods for analyzing the enzymatic reaction of adenosine kinase. These methods allow to measure substrates and potential inhibitors for adenosine kinase within a few min with high accuracy and reproducibility by means of capillary electrophoresis
Ki: development of methods for analyzing the enzymatic reaction of adenosine kinase. These methods allow to measure substrates and potential inhibitors for adenosine kinase within a few min with high accuracy and reproducibility by means of capillary electrophoresis; 0.00000006 mM for (2S,3S,4R,5R)-2-amino-5-(4-amino-5-iodo-7H-pyrrolo[2,3-d]pyrimidin-7-yl)tetrahydrofuran-3,4-diol (Ki-value determined by on-line capillary electrophoresis); 0.00000009 mM for (2S,3S,4R,5R)-2-amino-5-(4-amino-5-iodo-7H-pyrrolo[2,3-d]pyrimidin-7-yl)tetrahydrofuran-3,4-diol (Ki-value determined by off-line capillary electrophoresis); 0.0000014 mM for 4-amino-5-(3-bromophenyl)-7-(6-morpholino-pyridin-3-yl)pyrido[2,3-d]pyrimidine (Ki-value determined by off-line capillary electrophoresis); 0.0000017 mM for 4-amino-5-(3-bromophenyl)-7-(6-morpholino-pyridin-3-yl)pyrido[2,3-d]pyrimidine (Ki-value determined by on-line capillary electrophoresis); 0.0000306 mM for 5-iodotubercidin
Specific activity: development of methods for analyzing the enzymatic reaction of adenosine kinase. These methods allow to measure substrates and potential inhibitors for adenosine kinase within a few min with high accuracy and reproducibility by means of capillary electrophoresis
Source tissue: liver